Pathway figure: Tumor-associated macrophages (TAMs) in promoting tumor progression and related mechanisms
Paper: Tumor-Associated Macrophages: Recent Insights and Therapies. Jiawei Zhou, et al. Front Oncol. 2020;10:188. PMC7052362, F2
Possible Homo sapiens genes, matched automatically to the figure's text: ELMO1, STAT3, CD47, CD24, SIRPA, LILRB1, SIGLEC10, TAM, APOE

Caption: The role of tumor-associated macrophages (TAMs) in promoting tumor progression and related mechanisms. TAMs can secrete chemokines and cytokines that promote tumor development, such as IL-6, IL-8, and IL-10. Furthermore, various molecular mechanisms play a large role in immunosuppression. The PD-1/L1 signaling pathway promotes the possibility of tumor immune escape because it can inhibit the normal function of macrophages. The SIRPα/CD47 pathway is referred to as the “do-not-eat-me” signal, while tumor cells with CD47 expression can be recognized as self-normal cells. LILRB1/MHC class I component β2-microglobulin is also a significant mechanism of tumor escape. In breast cancer and ovarian cancer, CD 24 on tumor cells can promote immune escape through the interaction of Siglec-10. In addition, recent researchers have found that TAMs can promote the development of tumors through exosomes.
